EC 1.3.1.124: 2,4-dienoyl-CoA reductase [(3E)-enoyl-CoA-producing]

Reaction catalysed:
- a (2E,4E)-dienoyl-CoA + NADPH + H(+) = a 4,5-saturated-(3E)-enoyl-CoA + NADP(+)
- a (2E,4Z)-dienoyl-CoA + NADPH + H(+) = a 4,5-saturated-(3E)-enoyl-CoA + NADP(+)
Other names: Delta(2),Delta(4)-dienoyl-CoA reductase
Comments:
- This enzyme, characterized from eukaryotic organisms, catalyzes the reduction of either (2E,4E)-2,4-dienoyl-CoA or (2E,4Z)-2,4-dienoyl-CoA to (3E)-3-enoyl-CoA.
- The best substrates for the enzyme from bovine liver have a chain-length of 8 or 10.
- Mammals possess both mitochondrial and peroxisomal variants of this enzyme. cf. EC 1.3.1.34.
Class: Oxidoreductases (EC 1.-.-.-) > Acting on the CH-CH group of donors (EC 1.3.-.-) > With NAD(+) or NADP(+) as acceptor (EC 1.3.1.-)
Rhea reactions: a (2E,4E)-dienoyl-CoA + NADPH + H(+) = a 4,5-saturated-(3E)-enoyl-CoA + NADP(+) (RHEA:45912); a (2E,4Z)-dienoyl-CoA + NADPH + H(+) = a 4,5-saturated-(3E)-enoyl-CoA + NADP(+) (RHEA:61892)

Swiss-Prot proteins (12 in 8 organisms):
- Arabidopsis thaliana (Mouse-ear cress): At3g12800 (Q9LTV6)
- Caenorhabditis elegans: decr-1.2 (Q23116), decr-1.3 (Q22230)
- Danio rerio (Zebrafish) (Brachydanio rerio): decr2 (Q6NV34)
- Homo sapiens (Human): DECR2 (Q9NUI1), DECR1 (Q16698)
- Mus musculus (Mouse): Decr2 (Q9WV68), Decr1 (Q9CQ62)
- Pongo abelii (Sumatran orangutan) (Pongo pygmaeus abelii): DECR2 (Q5RBV3)
- Rattus norvegicus (Rat): Decr2 (Q9Z2M4), Decr1 (Q64591)
- Saccharomyces cerevisiae (strain ATCC 204508 / S288c) (Baker's yeast): SPS19 (P32573)
